diphloretin phosphate
Rattus norvegicus, Comparative Toxicogenomics Database, MeSH C013509

Effects on cell and tissue processes:
- diphloretin phosphate inhibits the reaction [Dinoprostone results in decreased positive regulation of urine volume], in Cerebral Ventricles (PMID 651014)
- diphloretin phosphate inhibits the reaction [Dinoprostone results in increased positive regulation of urine volume], in Cerebral Ventricles (PMID 651014)
